Organism: Hyphomonas neptunium (strain ATCC 15444)

Sub-pathway: sulfite from sulfate
Step 1 of 3: Sulfate adenylyltransferase subunit 2, gene cysD (HNE_0777), UniProt Q0C438, EC 2.7.7.4
  sulfate + ATP + H(+) = adenosine 5'-phosphosulfate + diphosphate [RHEA:18133]
  Evidence for the pathway: by sequence model

Pathway: hydrogen sulfide biosynthesis (sulfur metabolism) in Hyphomonas neptunium (strain ATCC 15444).
